Reaction: campesterol = 24-methylcholesta-5,24-dien-3beta-ol
Not balanced or not checked.
Compounds:
- campesterol (MNXM731577; chebi:28623), C28H48O, charge 0, SMILES CC(C)[C@H](C)CC[C@@H](C)[C@H]1CC[C@H]2[C@@H]3CC=C4C[C@@H](O)CC[C@]4(C)[C@H]3CC[C@]12C
- 24-methylcholesta-5,24-dien-3beta-ol (MNXM8079; chebi:172991), C28H46O, charge 0, SMILES CC(C)=C(C)CC[C@@H](C)[C@H]1CC[C@H]2[C@@H]3CC=C4C[C@@H](O)CC[C@]4(C)[C@H]3CC[C@]12C

The same reaction in each source database:
- ModelSEED: 2 H+ + 24-methyldesmosterol = Campesterol

Names: RXN-708; reac_891; rxn1218_r
EC numbers: 1.3.-.-
Source identifiers: ModelSEED rxn30883, ModelSEED rxn33308
MetaNetX MNXR179486
